Curated chemical-gene interactions, Comparative Toxicogenomics Database
Organism: Mus musculus

The compound results in decreased activity of protein:
- Casp6 (PMID 20940732)

Interactions in context:
- the compound inhibits the reaction [Cadmium Chloride results in increased activity of CASP3 protein] (PMID 16728380)
- the compound inhibits the reaction [Cadmium results in increased activity of CASP3 protein] (PMID 16728380)
- the compound inhibits the reaction [Paraoxon results in increased cleavage of and results in increased activity of CASP3 protein] (PMID 12831782)
- the compound inhibits the reaction [Resveratrol results in increased cleavage of CASP3 protein] (PMID 22137261)
- the compound inhibits the reaction [Thimerosal results in increased cleavage of CASP3 protein] (PMID 23145070)
- the compound promotes the reaction [Resveratrol results in decreased activity of CASP6 protein] (PMID 20940732)
- Resveratrol promotes the reaction [the compound results in decreased activity of CASP6 protein] (PMID 20940732)
- the compound inhibits the reaction [Paraoxon results in increased cleavage of and results in increased activity of CASP8 protein] (PMID 12831782)
- the compound inhibits the reaction [Paraoxon results in increased cleavage of and results in increased activity of CASP9 protein] (PMID 12831782)
- the compound inhibits the reaction [Thimerosal results in increased cleavage of CASP9 protein] (PMID 23145070)
- the compound inhibits the reaction [Tretinoin results in increased activity of CASP9 protein] (PMID 16291826)
- [the compound results in decreased activity of CASP9 protein] which results in decreased susceptibility to Nanotubes, Carbon (PMID 22664788)

Effects on cell and tissue processes:
- the compound inhibits the reaction [Lovastatin results in increased apoptotic process], in Breast, Cell Line, Tumor (PMID 15180944)
- the compound inhibits the reaction [Resveratrol results in increased apoptotic process], in 3T3-L1 Cells (PMID 22137261)
- the compound inhibits the reaction [Thimerosal results in increased apoptotic process], in Myoblasts, Cell Line (PMID 23145070)
- the compound inhibits the reaction [triptolide results in increased apoptotic process], in Blood, Cell Line, Tumor (PMID 26990902)
- the compound inhibits the reaction [Methylphenidate results in decreased cellular metabolic process], in Retina, Cell Line, Tumor (PMID 32748667)
- the compound inhibits the reaction [ginsenoside Rg1 results in decreased embryo implantation], in Blastocyst (PMID 28371286)
- the compound inhibits the reaction [enniatins results in increased positive regulation of apoptotic DNA fragmentation], in Blastocyst (PMID 30259633)
- the compound inhibits the reaction [Paraoxon results in increased positive regulation of apoptotic process], in T-Lymphocytes, Cell Line, Tumor (PMID 12831782)
- the compound inhibits the reaction [ginsenoside Rg1 results in increased positive regulation of oxidative stress-induced intrinsic apoptotic signaling pathway], in Blastocyst (PMID 28371286)

Compound: benzyloxycarbonyl-leucyl-glutamyl-histidyl-aspartic acid fluoromethyl ketone (MeSH C403754)
